# Tricosane
KEGG compound C17433
Also called: n-Tricosane

Properties
* Formula: C23H48
* Exact mass: 324.3756
* Mol weight: 324.63

Classification
* Lipids > FA  Fatty acyls > FA11 Hydrocarbons

Cross-references
* CAS: 638-67-5
* PubChem: 96023783
* LIPIDMAPS: LMFA11000589
* KNApSAcK: C00032409
* NIKKAJI: J1.716G
